Biotransformation rule bt0270: Aromatic methyl derivative + fumarate -> Aromatic methylsuccinate derivative (EAWAG-BBD)

Aerobic Likelihood: Very unlikely
EAWAG-BBD Reaction(s):
- Toluene (Cc1ccccc1) + Fumarate ([O-]C(=O)\C=C\C([O-])=O) => Benzylsuccinate ([O-]C(=O)CC(Cc1ccccc1)C([O-])=O); catalysed by benzylsuccinate synthase (EC 4.1.99.11); reference: Beller HR, Spormann AM. J Bacteriol (1997) 179(3): 670-6.
- Fumarate ([O-]C(=O)\C=C\C([O-])=O) + 2-Methylnaphthalene (Cc1ccc2ccccc2c1) => Naphthyl-2-methyl-succinate ([O-]C(=O)CC(Cc1ccc2ccccc2c1)C([O-])=O); catalysed by benzylsuccinate synthase (EC 4.1.99.11); reference: Safinowski M, Meckenstock RU. FEMS Microbiol Lett (2004) 240(1): 99-104.
Comments:
Based on EC 4.1.99.11.
Similarities:
bt0269: n-Hexane derivative --> (1-Methylpentyl)succinate derivative